# CDH13
Organism: Homo sapiens
Identifier: P55290
Protein name: Cadherin-13

Regulation collected from pathway and interaction resources:
1. CDH13 (Cadherin-13) acts on CDH13 [Baccin2019, HPRD; PMID 20190755, 15210937]
2. Signalling regulators without a cited paper, each acts on CDH13: ATM [SPIKE]
3. Signalling regulators without a cited paper, each inhibits CDH13: ZEB1 [Wang]
4. FOXP3 (Forkhead box protein P3) regulates transcription of CDH13 [HTRIdb; PMID 20554955]
5. HIF1A (Hypoxia-inducible factor 1-alpha) induces transcription of CDH13 [DoRothEA-A, PAZAR, RegNetwork, TRED, DoRothEA confidence A; PMID 21447827]
6. POU3F2 (POU domain, class 3, transcription factor 2) induces transcription of CDH13 [ExTRI, TRRUST, DoRothEA confidence D; PMID 23069940]
7. ZEB1 (Zinc finger E-box-binding homeobox 1) represses transcription of CDH13 [ExTRI, NTNU.Curated; PMID 19116147]
8. Transcription factors without a cited paper, each regulates transcription of CDH13: CEBPA, EGR1, ETS1, TAL1 [PAZAR, RegNetwork, TRED, DoRothEA confidence A]; TP53 [PAZAR, ReMap, RegNetwork, TRED, DoRothEA confidence A]
9. Small molecules without a cited paper, each acts on CDH13: 216239 [CancerDrugsDB]

Intercellular roles and location: adhesion, cell adhesion, cell surface, cell surface ligand, ecm, extracellular, intracellular, plasma membrane, plasma membrane peripheral, receptor, transmembrane